Curated chemical-gene interactions, Comparative Toxicogenomics Database
Organism: Mus musculus

The compound results in increased expression of mRNA:
- Cidea, Egr1, Fos, Penk, Ppargc1a, Ucp1 (PMID 27247380)

The compound analog binds to protein:
- Pde10a (PMID 21777010)

The compound results in decreased expression of mRNA:
- Pde10a (PMID 27247380)

Effects on cell and tissue processes:
- the compound results in increased cAMP biosynthetic process, in Adipose Tissue, White (PMID 27247380)
- the compound results in increased cGMP biosynthetic process, in Adipose Tissue, White (PMID 27247380)
- the compound results in increased cGMP biosynthetic process, in Adipose Tissue, Brown (PMID 27247380)
- the compound results in increased glycerol transmembrane transport, in Adipose Tissue, Brown, Cells, Cultured (PMID 27247380)
- the compound results in increased lipid catabolic process, in Adipose Tissue, Brown, Cells, Cultured (PMID 27247380)

Compound: 2-((4-(1-methyl-4-pyridin-4-yl-1H-pyrazol-3-yl)phenoxy)methyl)quinoline (MeSH C545121)
